Organism: Homo sapiens

Regulation collected from pathway and interaction resources:
- Signalling regulators without a cited paper, each acts on [this gene product]: PIK3CD-AS1 [Fantom5, iTALK]

Intercellular roles and location: cell surface, ecm, extracellular, intracellular, plasma membrane, receptor, transmembrane, transmembrane predicted

Target: LY6G6C
Identifier: O95867
Protein name: Lymphocyte antigen 6 complex locus protein G6c